Bid (BH3 interacting domain death agonist)
Mus musculus, PhosphoSitePlus regulatory sites

Protein type: Apoptosis; Mitochondrial
UniProt: P70444

Modified sites with a known effect (4):
- S61 phosphorylation: DELQTDGsQASRSFN | domain BID | function: protein stabilization | process: cell cycle regulation; apoptosis, inhibited | PMID 11583622; 16122426
- S64 phosphorylation: QTDGSQAsRSFNQGR | domain BID | function: protein stabilization | process: apoptosis, inhibited | note: The double mutant S61A/S64A was used in this study | PMID 11583622
- S66 phosphorylation: DGSQASRsFNQGRIE | domain BID | process: cell cycle regulation; apoptosis, induced | PMID 24767991
- S78 phosphorylation: RIEPDSEsQEEIIHN | domain BID | process: cell cycle regulation; apoptosis, induced; apoptosis, inhibited | PMID 16122425; 16122426; 24767991
